MNXR165953: lovastatin nonaketide synthase

Reaction: holo-[lovastatin nonaketide synthase] + 9 malonyl-CoA + S-adenosyl-L-methionine + 11 NADPH = dihydromonacolin L-[lovastatin nonaketide synthase] + S-adenosyl-L-homocysteine + 9 CO2 + 11 NADP(+) + 9 CoA + 6 H2O
Not balanced or not checked.
Compounds:
- holo-[lovastatin nonaketide synthase] (MNXM1089887; rheaG:10042)
- malonyl-CoA (MNXM1106093; chebi:57384), C24H33N7O19P3S, charge -5, SMILES CC(C)(COP(=O)([O-])OP(=O)([O-])OC[C@H]1O[C@@H](N2C=NC3=C2N=CN=C3N)[C@H](O)[C@@H]1OP(=O)([O-])[O-])[C@@H](O)C(=O)NCCC(=O)NCCSC(=O)CC(=O)[O-]
- S-adenosyl-L-methionine (MNXM1363767; chebi:59789), C15H23N6O5S, charge 1, SMILES C[S+](CC[C@H]([NH3+])C(=O)[O-])C[C@H]1O[C@@H](N2C=NC3=C2N=CN=C3N)[C@H](O)[C@@H]1O
- NADPH (MNXM738702; chebi:57783), C21H26N7O17P3, charge -4, SMILES NC(=O)C1=CN([C@@H]2O[C@H](COP(=O)([O-])OP(=O)([O-])OC[C@H]3O[C@@H](N4C=NC5=C4N=CN=C5N)[C@H](OP(=O)([O-])[O-])[C@@H]3O)[C@@H](O)[C@H]2O)C=CC1
- dihydromonacolin L-[lovastatin nonaketide synthase] (MNXM1089888; rheaG:10043)
- S-adenosyl-L-homocysteine (MNXM1102167; chebi:57856), C14H20N6O5S, charge 0, SMILES NC1=NC=NC2=C1N=CN2[C@@H]1O[C@H](CSCC[C@H]([NH3+])C(=O)[O-])[C@@H](O)[C@H]1O
- CO2 (MNXM13; chebi:16526), CO2, charge 0, SMILES O=C=O
- NADP(+) (MNXM5; chebi:58349), C21H25N7O17P3, charge -3, SMILES NC(=O)C1=CC=C[N+]([C@@H]2O[C@H](COP(=O)([O-])OP(=O)([O-])OC[C@H]3O[C@@H](N4C=NC5=C4N=CN=C5N)[C@H](OP(=O)([O-])[O-])[C@@H]3O)[C@@H](O)[C@H]2O)=C1
- CoA (MNXM727276; chebi:57287), C21H32N7O16P3S, charge -4, SMILES CC(C)(COP(=O)([O-])OP(=O)([O-])OC[C@H]1O[C@@H](N2C=NC3=C2N=CN=C3N)[C@H](O)[C@@H]1OP(=O)([O-])[O-])[C@@H](O)C(=O)NCCC(=O)NCCS
- H2O (WATER; mnx:WATER), H2O, charge 0, SMILES [H]O[H]
EC numbers: 2.3.1.161 (lovastatin nonaketide synthase)

The same reaction in each source database:
- Rhea 18565: holo-[lovastatin nonaketide synthase] + 9 malonyl-CoA + S-adenosyl-L-methionine + 11 NADPH + 19 H(+) = dihydromonacolin L-[lovastatin nonaketide synthase] + S-adenosyl-L-homocysteine + 9 CO2 + 11 NADP(+) + 9 CoA + 6 H2O
